Stretching Training Rehabilitation Has Potential to Alleviate Ankylosing Spondylitis in Mice by Inactivating the Wnt/Beta-Catenin Pathway
Stretching Training Rehabilitation Has Potential to Alleviate Ankylosing Spondylitis in Mice by Inactivating the Wnt/β-Catenin Pathway. Yu Xie, et al. Comput Math Methods Med. 2022;2022:3932504. PMC9568344, F6

Summary of the cellular response and potential molecular mechanism of stretching training treatment on AS model. Stretching training treatment improved the viability of synovial cells in vitro and downregulated the expression of target genes in the Wnt/β-catenin signalling pathway, inhibited inflammation and cell apoptosis, and relieved pathological damages in bone tissue in DBA/1 mice of AS.
